EC 2.1.1.298: ribosomal protein uL3 N(5)-glutamine methyltransferase

Reaction catalysed:
- L-glutaminyl-[ribosomal protein uL3] + S-adenosyl-L-methionine = N(5)-methyl-L-glutaminyl-[ribosomal protein uL3] + S-adenosyl-L-homocysteine + H(+)
Comments:
- Modifies the glutamine residue in the glycylglycylglutamine (GGQ) motif of ribosomal protein uL3 (Gln(150) in the protein from the bacterium Escherichia coli).
- The enzyme does not act on peptide chain release factor 1 or 2.
- Formerly EC 2.1.1.n15.
Class: Transferases (EC 2.-.-.-) > Transferring one-carbon groups (EC 2.1.-.-) > Methyltransferases (EC 2.1.1.-)
Rhea reactions: L-glutaminyl-[ribosomal protein uL3] + S-adenosyl-L-methionine = N(5)-methyl-L-glutaminyl-[ribosomal protein uL3] + S-adenosyl-L-homocysteine + H(+) (RHEA:45020)

Swiss-Prot proteins (22 in 22 organisms):
- Aliivibrio fischeri (strain ATCC 700601 / ES114) (Vibrio fischeri): prmB (Q5E3U5)
- Bordetella pertussis (strain Tohama I / ATCC BAA-589 / NCTC 13251): prmB (Q7VXJ6)
- Bradyrhizobium diazoefficiens (strain JCM 10833 / BCRC 13528 / IAM 13628 / NBRC 14792 / USDA 110): prmB (Q89DG5)
- Burkholderia pseudomallei (strain K96243): prmB (Q63SZ9)
- Escherichia coli (strain K12): prmB (P39199)
- Francisella tularensis subsp. tularensis (strain SCHU S4 / Schu 4): prmB (Q5NEL0)
- Haemophilus influenzae (strain ATCC 51907 / DSM 11121 / KW20 / Rd): prmB (P45106)
- Neisseria gonorrhoeae (strain ATCC 700825 / FA 1090): prmB (Q5F783)
- Neisseria meningitidis serogroup A / serotype 4A (strain DSM 15465 / Z2491): prmB (Q9JTA1)
- Neisseria meningitidis serogroup B (strain ATCC BAA-335 / MC58): prmB (Q9JYC0)
- Pasteurella multocida (strain Pm70): prmB (Q9CNN7)
- Pseudomonas aeruginosa (strain ATCC 15692 / DSM 22644 / CIP 104116 / JCM 14847 / LMG 12228 / 1C / PRS 101 / PAO1): prmB (Q9I347)
- Salmonella typhi: prmB (P0A294)
- Salmonella typhimurium (strain LT2 / SGSC1412 / ATCC 700720): prmB (P0A293)
- Shewanella oneidensis (strain ATCC 700550 / JCM 31522 / CIP 106686 / LMG 19005 / NCIMB 14063 / MR-1): prmB (Q8ECQ4)
- Shigella dysenteriae serotype 1 (strain Sd197): prmB (Q32DK7)
- Vibrio anguillarum (strain ATCC 68554 / 775) (Listonella anguillarum): prmB (P39200)
- Vibrio cholerae serotype O1 (strain ATCC 39315 / El Tor Inaba N16961): prmB (Q9KQ83)
- Xanthomonas campestris pv. campestris (strain ATCC 33913 / DSM 3586 / NCPPB 528 / LMG 568 / P 25): prmB (Q8P7Q8)
- Xylella fastidiosa (strain 9a5c): prmB (Q9PDL1)
- Xylella fastidiosa (strain Temecula1 / ATCC 700964): prmB (Q87DS5)
- Yersinia pestis: prmB (Q0WDE1)
